# Catsper2+Catsperd
Organism: Mus musculus

Ligands in cell-cell communication lists:
1. Progesterone (made or released through Hsd3b1): listed by CellChatDB v2; Progesterone signalling; non-protein signaling